seleno-amino acid biosynthesis

Organism: Arabidopsis thaliana
Source: AraCyc 15.0

Reaction steps:
1. L-serine + acetyl-CoA => O-acetyl-L-serine + coenzyme A (EC 2.3.1.30; SERINE-O-ACETTRAN-RXN)
   enzyme: serine O-acetyltransferase, encoded by SAT4 (AT4G35640.1); inhibited by L-cysteine (allosteric); Km L-serine 39500 µM, acetyl-CoA 45100 µM; located in cytosol; evidence: experimental, PMID 15579666
   enzyme: serine acetyltransferase, encoded by SAT1 (AT1G55920.1), SAT3 (AT3G13110.1); evidence: experimental
   enzyme: serine O-acetyltransferase, encoded by SAT2 (AT2G17640.1); Km L-serine 121400 µM, acetyl-CoA 24500 µM; located in cytosol; evidence: experimental, PMID 15579666
   enzyme: serine acetyltransferase, encoded by SAT5 (AT5G56760.1); inhibited by L-cysteine (allosteric); evidence: experimental
   enzyme: serine O-acetyltransferase, encoded by SAT5 (AT5G56760.1); inhibited by L-cysteine (allosteric); Km acetyl-CoA 280 µM, L-serine 2710 µM; located in cytosol; evidence: experimental, PMID 9048879, 9830017
   enzyme: serine O-acetyltransferase, encoded by SAT3 (AT3G13110.1); Km acetyl-CoA 20 µM, L-serine 1680 µM; located in mitochondrion; evidence: experimental, PMID 8639741, 9830017
   enzyme: serine O-acetyltransferase, encoded by SAT1 (AT1G55920.1); Km L-serine 1640 µM, acetyl-CoA 160 µM; located in chloroplast, cytosol; evidence: experimental, PMID 8867790, 9830017
2. O-acetyl-L-serine + hydrogen selenide => L-selenocysteine + acetate + H+ (EC 2.5.1.47; RXN-12726)
   no enzyme is linked to this step in the database
3. L-selenocysteine + O-phospho-L-homoserine => phosphate + L-selenocystathionine (EC 2.5.1; RXN-12728)
   enzyme: selenocystathione synthase, encoded by AT3G01120.1; evidence: experimental, PMID 14618405. Note: This enzyme has not been shown to directly catalyze selenocystathionine production, nor has its activity on selenocysteine been demonstrated in Arabidopsis thaliana col. However, over-expression of this enzyme in Brassica juneca causes increased release of volatile selenocompounds [PMID 14618405]. This suggests that this reaction is rate-limiting in that species [PMID 14618405].
   enzyme: cystathionine gamma-synthase, encoded by AT1G33320.1; evidence: computational
4. L-selenocystathionine + H2O => ammonium + pyruvate + seleno-L-homocysteine (EC 4.4.1.8; RXN-12729)
   enzyme: cystathionine beta-lyase, encoded by AT3G57050.1; located in chloroplast
5. seleno-L-homocysteine + N5-methyl--tetrahydropteroyl tri-L-glutamate => seleno-L-methionine + tetrahydropteroyl tri-L-glutamate (EC 2.1.1.14; RXN-12730)
   no enzyme is linked to this step in the database

Genes (8): SERAT3;2, SERAT2;1, SERAT2;2, ATSERAT3;1, SERAT1;1, MTO1, AT1G33320, CBL

Identifier: PWY-6936
Synonyms: Se-amino acid biosynthesis; selenocysteine and selenomethionine biosynthesis
Pathway class: Other Amino Acid Biosynthesis
Linked pathways: dimethyl selenide -> released as a volatile; seleno-L-methionine -> seleno-amino acid detoxification and volatilization I; hydrogen selenide -> selenate reduction
Evidence: experimental
References: PMID 15258164, 12376649, 15941393

Summary:
General Background

Selenium is an essential micronutrient for animals and humans but has not yet been proven to be an essential micronutrient for land plants [PMID 11683552, 16307305]. There is evidence, however, of Chlamydomonas proteins that contains a selenocysteine residue suggesting that algal species might also require Se0 [PMID 17105189, 12110581]. The health requirement of Se0 for humans and animals can be met by crops and forage plants that contain selenocompounds. Helianthus annuus among the oilseed crops was shown to be a good source for this micronutrient [PMID 15012198]. In addition, there is evidence that certain seleno-compounds, including selenomethionine, have anti-carcinogenic properties [PMID 14748935]. 

Despite its importance as a micronutrient, higher concentrations of Se0 are toxic to humans, other animals, and plants largely because transporters and enzymes involved in sulfur and sulfo-compound metabolism can often erroneously substitute Se0 for sulfur and can misincorporate seleno-amino acids into proteins [PMID 21913064, 12753978, 16661781]. 

In general, plants take up both selenate and selenite from soil. A series of reduction steps converts selenate to selenide / hydrogen selenide and this is assimilated into the seleno-amino acids selenocysteine and selenomethionine [PMID 19309459].

In Se accumulator plants, these seleno-amino acids may be modified to create organic seleno-compounds for storage. Seasonal weeds like Silene gallica and Avena sterilis ludoviciana along with perennial weeds like Cirsium arvense employ this strategy and accumulate high amounts of Se0 [PMID 19800657]. Se accumulation can help to protect plants against attacks by prairie dogs, insects, and fungi (see refs in [PMID 21628258]).

Other plants, like Arabidopsis thaliana col generate seleno-compounds as well, but rather than storing them, they transform them into less toxic volatile compounds such as dimethyl selenide (DMSe) that can then be released from the plants [PMID 10759525]. This process is also called phytovolatilization [PMID 19656903]. 

While these strategies directly benefit the plants that employ them, they can also be put to use for the phytoremediation of seleniferous soils that contain dangerously high amounts of Se0. Numerous insights into endogenous seleno-compound metabolism in plants have been gained through efforts to engineer plants that show improved selenium phytoremediation abilities [PMID 15005814, 19800657, 19893365, 17445958, 10759525].

About this pathway

Selenocysteine formation likely parallels the cysteine biosynthetic pathway in plants, and may use many of the same enzymes.The first step in cysteine biosynthesis involes a serine acetyltransferase (SAT). While there is definite evidence of enzymes capable of producing O-acetyl-L-serine in Arabidopsis and many other plant species, these enzymes have not yet been explicitly linked to selenium metabolism in planta. In fact, when SAT activity is compared across different Astragalus species that accumulate vastly different levels of selenium, no correlation is detected [PMID 15941393]. Selenocysteine formation is likely to be catalyzed by O-acetyl-L-serine (thiol) lyase (OAS-TL) enzymes and selenocysteine production in the presence of O-acteyl-serine has been measured in a number of plants including including Pisum sativum (pea), clover, and several Astralagus species. This activity could be competitively inhibited by sulfur, and conversely, cysteine biosynthesis could be competetively inhibited by selenium, arguing that these reactions are catalyzed by the same enzymes. Direct evidence for OAS-TL-based production of selenocysteine has only been demonstrated in the bacteria Paracoccus denitrificans to date [PMID 14692], but it is likely that plant OAS-TLs catalyze this reaction, too.

L-selenocystathionine production probably depends on the activity of the cystathionine synthase enzymes that play a comparable role in sulfate metabolism. Over-expression of an Arabidopsis CGS1 enzyme in Brassica juncea appears to increase flux through this pathway and leads to higher levels of volatile selenium compound production [PMID 14618405].

Evidence for activity of the next enzyme in the pathway, β-(seleno)cystathionine lyase can be detected in plant extracts from several species including selenium non-accumulators, such as spinach (see L-cystathione β-lyase / β L-selenocystathionase ), pea and Se accumulators, such as Astragalus bisulcatus. As seen for many other enzymes in this pathway, it is active with both the sulfur and selenium analogs.

The final step toward selenomethionine biosynthesis could be catalyzed by at least three different types of enzymes if the proteins involved in methionine biosynthesis II also participate in selenomethionine (Se-Met) metabolism. For instance, E.coli has both cobalamin-dependent (2.1.1.13) and cobalamin-independent enzymes (2.1.1.14) that can catalyze the formation of Se-Met [PMID 11078203]. No cobalamin-independent candidates have been found in Arabidopsis. On the other hand, it does have three cobalamin-independent methionine synthases (see 2.1.14) which could also potentially accept selenohomocysteine, but their role in seleno-amino acid biosynthesis has not yet been tested [PMID 15024005]. 

These seleno-amino acids can be misincorporated during protein synthesis. To prevent this, selenium accumulating or hyperaccumulating plants typically transform them into non-coding seleno-amino acids, such as Se-methylselenocysteine or other related compounds. Non-accumulating plants employ a different strategy and further metabolize these seleno-amino acids into the production of volatile compounds that can be released into the atmosphere [PMID 16307305].
